Small RNA: IpeX
Species: Escherichia coli K-12 MG1655
Database: sRNATarBase 3

Repressed targets (2):
- ompF, outer membrane porin F: mRNA target
- ompC, outer membrane porin C: mRNA target
